Reaction: acyl-acid (MNXM3895) + glycerophosphatidylcholine (MNXM6279) = Lysophosphatidylcholine (MNXM96656)
Not balanced or not checked.
Compounds:
- acyl-acid (MNXM3895; seedM:cpd16863)
- glycerophosphatidylcholine (MNXM6279; seedM:cpd16806)
- Lysophosphatidylcholine (MNXM96656; biggM:lpchol_cho)

The same reaction in each source database:
- ModelSEED: lysophosphatidylcholine = glycerophosphatidylcholine + acyl-acid

Names: Lysophospholipase 1; PLB1

Source identifiers: ModelSEED rxn13047
MetaNetX MNXR137308
